Mutation-inactivated p14(ARF) to p21-cell cycle G1/S
KEGG network element N00076, Homo sapiens
Type: Variant

Definition
CDKN2A* // MDM2 -| TP53 => CDKN1A -| (CCND+CDK4/6) -> RB1 // E2F

Steps
(1) CDKN2A* has lost its interaction with MDM2.
(2) MDM2 inhibits TP53.
(3) TP53 induces expression of CDKN1A.
(4) CDKN1A inhibits (CCND+CDK4/6) ((CCND1, CCND2, CCND3)+(CDK4, CDK6)).
(5) (CCND+CDK4/6) acts upstream of RB1.
(6) RB1 has lost its interaction with E2F (E2F1, E2F2, E2F3).

Variants
* 1029v2 (CDKN2A*)  CDKN2A mutation

Genes
* CDKN2A; cyclin dependent kinase inhibitor 2A (GeneID 1029)
* MDM2; MDM2 proto-oncogene (GeneID 4193)
* TP53; tumor protein p53 (GeneID 7157)
* CDKN1A; cyclin dependent kinase inhibitor 1A (GeneID 1026)
* CCND1; cyclin D1 (GeneID 595)
* CCND2; cyclin D2 (GeneID 894)
* CCND3; cyclin D3 (GeneID 896)
* CDK4; cyclin dependent kinase 4 (GeneID 1019)
* CDK6; cyclin dependent kinase 6 (GeneID 1021)
* RB1; RB transcriptional corepressor 1 (GeneID 5925)
* E2F1; E2F transcription factor 1 (GeneID 1869)
* E2F2; E2F transcription factor 2 (GeneID 1870)
* E2F3; E2F transcription factor 3 (GeneID 1871)

Network maps
* Melanoma (nt06268)
* Cell cycle (cancer) (nt06230)

Pathways
* Melanoma (hsa05218)

Diseases
* Melanoma (H00038)

References
* Miller AJ and Mihm MC Jr. Melanoma. N Engl J Med 355:51-65 (2006) PMID:16822996
